Relations of Homo sapiens ZNF618 in Comparative Toxicogenomics Database, through Pathway Commons
This database curates links between chemicals and genes. Its gene-to-gene pairs are inferred by rule, often only because both genes are linked to the same chemical, so the cited papers may not show a direct effect.

ZNF618 has its expression controlled by NOG [PMID 27188386].
ZNF618 is affected by 2-methylcholine [PMID 21179406]; 2-palmitoylglycerol [PMID 37199045]; CGP 52608 [PMID 28238834]; Copper [PMID 20971185]; FR900359 [PMID 37730182]; N(alpha)-methyl-L-tryptophan [PMID 31054353]; S-(1,2-dichlorovinyl)-L-cysteine [PMID 35811015]; aflatoxin B1 [PMID 30157460]; all-trans-retinoic acid [PMID 33167477]; aristolochic acid A [PMID 33212167]; avobenzone [PMID 31016361]; benzo[a]pyrene [PMID 20064835, 21871943, 30157460]; benzo[a]pyrene diol epoxide I [PMID 20018196, 20382639]; bisphenol A [PMID 31601247, 36232920]; butanal [PMID 26079696]; cisplatin [PMID 27392435]; cyclosporin A [PMID 20106945, 27989131]; dorsomorphin [PMID 27188386]; folic acid [PMID 21867686]; fulvestrant [PMID 31601247]; lead(0) [PMID 19921347]; lipopolysaccharide [PMID 35811015]; melphalan [PMID 22363485]; paracetamol [PMID 29067470]; propanal [PMID 26079696].
ZNF618 is affected by tunicamycin [PMID 22378314]; valproic acid [PMID 19101580, 23179753, 25192806, 25979313, 26272509, 27188386 and 2 more]; vorinostat [PMID 27188386].
ZNF618 is in a complex with RORA.